Organism: Homo sapiens

Regulation collected from pathway and interaction resources:
1. Signalling regulators without a cited paper, each inhibits [this gene product]: CBLB [KEGG]
2. Signalling regulators without a cited paper, each activates [this gene product]: NCOA1, SRC [KEGG]

Intercellular roles and location: intracellular

Target: ACSBG2
Identifier: Q5FVE4
Protein name: Long-chain-fatty-acid--CoA ligase ACSBG2